IC-asc-C9 (cpd39246) in ModelSEED biochemistry

formula C24H32NO7, charge -1; SMILES C[C@H](CCCCCCC(=O)[O-])O[C@@H]1O[C@@H](C)[C@H](OC(=O)c2c[nH]c3ccccc23)C[C@H]1O; InChIKey VGNCAEIQHDZOLI-JTCUFRKPSA-M

ChEBI 166984

Consumed in:
- ATP + CoA + IC-asc-C9 <=> PPi + AMP + IC-asc-C9-CoA (rxn56055)
- ATP + H+ + IC-asc-C9 <=> PPi + IC-asc-C9-AMP (rxn56056)